Organism: Homo sapiens
Source: CollecTRI2
Regulator class: other regulator or complex
Content: signed links from curated resources and from text mining of abstracts (ExTRI2); counts in brackets are statements of an increase or a decrease

Repressed targets (1):
- ITGB4 (integrin subunit beta 4): GOA

Regulator: ANXA7 (annexin A7)
